flavin-dependent halogenase
KEGG ortholog K21256
Symbol: calO3

Reactions catalysed
  2-Methoxyorsellinate-[acp] + Iodide <=> 5-Iodo-2-methoxyorsellinate-[acp] (R11414)

Pathways
  Biosynthesis of enediyne antibiotics (map01059)
  Metabolic pathways (map01100)
  Biosynthesis of secondary metabolites (map01110)

Modules
  Calicheamicin biosynthesis, calicheamicinone => calicheamicin (M00833)
  Calicheamicin orsellinate moiety biosynthesis, malonyl-CoA => orsellinate-ACP => 5-iodo-2,3-dimethoxyorsellinate-ACP (M00834)

Functional classification
  KEGG Orthology (KO) > Brite Hierarchies > Protein families: metabolism > Polyketide biosynthesis proteins
  Polyketide biosynthesis proteins > Polyketide tailoring proteins > Halogenase

Cross-references
  COG: COG0644

References
  Ahlert J et al. The calicheamicin gene cluster and its iterative type I enediyne PKS. Science 297:1173-6 (2002) doi:10.1126/science.1072105
  McCoy JG et al. Structural characterization of CalO2: a putative orsellinic acid P450 oxidase in the calicheamicin biosynthetic pathway. Proteins 74:50-60 (2009) doi:10.1002/prot.22131
